Automatic matches of the figure's words to Mus musculus gene names (unchecked): Ar, gp, Sh3, ras

Caption: The different mechanisms of AAS neurotoxicity. In the classical pathway (1), the androgen freely passes through the membrane bilayer and binds cytoplasmic Androgen Receptor (AR); after translocation to the nucleus bound AR binds to Steroid-Response Elements (SRE), stimulating gene transcription. Bound AR also interacts with Src Homology Domain 3 (SH3) of the tyrosine kinase c-Src to activate the Mitogen-Activated Protein Kinase (MAPK) pathway and induces gene transcription via phosphorylation of coactivator/receptor complexes (2). The androgen binds to Steroid Hormone Binding Globulin (SHBG) activating the SHBG Receptor (SHBGR) and leading to an increase in Protein Kinase A (PKA) activity. PKA may influence AR-mediated transcription via alteration of phosphorylation status of AR and AR coregulators (3). AAS can be also metabolized to estrogens, interacting not only with AR but also with Estrogen Receptors (ERα and ERβ) to regulate gene transcription. These interaction can result in change in GABAA receptor subunit gene expression. AAS also induce directly changes in GABAergic signaling altering gene expression. On the right the non-genomic androgen action via changes in intracellular ion concentrations and membrane fluidity is represented. Androgen interacts with a membrane associated AR leading to the activation of Ltype calcium channels through some type of inhibitory g-protein (GP). This increase in intracellular calcium activates Protein Kinase C (PKC), and activates via calmodulin (CAM) PKA and MAPK pathway. The modulation of GP may also activate Phospholipase C (PLC) resulting in increases in inositol 1,4,5-thriphosphate (IP3) and consequently in release of intracellular calcium stores from the sarcoplasmic reticulum and in activation of the RAS/MEK/ERK pathway (MEK=MAPK/ERK kinase, ERK=extracellular-signal regulated kinase).
Paper: Neurotoxicity by Synthetic Androgen Steroids: Oxidative Stress, Apoptosis, and Neuropathology: A Review. Cristoforo Pomara, et al. Curr Neuropharmacol. 2015 Jan;13(1):132-145. PMC4462038, F2
Pathway figure: Different mechanisms of AAS neurotoxicity
